Text mining of the figure suggests these Homo sapiens genes: ALAD, FECH, UROD, CPO

Caption: Heme biosynthesis. The graphic presents the most important steps in the heme biosynthetic pathway.
Paper: Aminolevulinic Acid (ALA) as a Prodrug in Photodynamic Therapy of Cancer. Małgorzata Wachowska, et al. Molecules. 2011 May;16(5):4140-4164. PMC6263343, F3
Pathway figure: Heme biosynthesis
